A KEGG ortholog group

Functional classification:
  KEGG Orthology (KO) > Not Included in Pathway or Brite > Unclassified: metabolism > Others

Name of this ortholog: bacilliredoxin
KEGG ortholog K26958
Symbol: brxA_B

Genes in model organisms:
  Bacillus subtilis subsp. subtilis 168: yphP, yqiW

References:
  Capuano V et al. Organization of the Bacillus subtilis 168 chromosome between kdg and the attachment site of the SP beta prophage: use of Long Accurate PCR and yeast  artificial chromosomes for sequencing. Microbiology (Reading) 142 ( Pt 11):3005-15 (1996) PMID:8969496
  Mizuno M et al. Systematic sequencing of the 283 kb 210 degrees-232 degrees region of the Bacillus subtilis genome containing the skin element and many sporulation genes. Microbiology (Reading) 142 ( Pt 11):3103-11 (1996) PMID:8969508
  Gaballa A et al. Redox regulation in Bacillus subtilis: The bacilliredoxins BrxA(YphP) and BrxB(YqiW) function in de-bacillithiolation of S-bacillithiolated OhrR and MetE. Antioxid Redox Signal 21:357-67 (2014) doi:10.1089/ars.2013.5327
